PyrR - Bacillales
Bacillales, RegPrecise 3

Biological process: Pyrimidine metabolism
Effector: PyrR
Regulator family: RF00515
Regulator type: RNA regulatory element
Genomes: Bacillus clausii KSM-K16 (10 genes); Oceanobacillus iheyensis HTE831 (10 genes); Bacillus subtilis subsp. subtilis str. 168 (10 genes); Bacillus cereus ATCC 14579 (11 genes); Geobacillus kaustophilus HTA426 (11 genes); Bacillus halodurans C-125 (10 genes); Bacillus licheniformis DSM 13 (10 genes); Bacillus pumilus SAFR-032 (10 genes); Paenibacillus sp. JDR-2 (7 genes); Bacillus amyloliquefaciens FZB42 (10 genes); Anoxybacillus flavithermus WK1 (10 genes)

Regulated gene orthologs, most conserved first:
- pyrB (Aspartate carbamoyltransferase (EC 2.1.3.2)): 11 of 11 genomes (ABC2336, OB1488, BSU15490, BC3889, GK1149, BH2539, BLi01769, BPUM_1448, Pjdr2_3864, RBAM_015320, Aflv_1806)
- pyrC (Dihydroorotase (EC 3.5.2.3)): 11 of 11 genomes (ABC2335, OB1489, BSU15500, BC3888, GK1150, BH2538, BLi01770, BPUM_1449, Pjdr2_3863, RBAM_015330, Aflv_1805)
- carA (Carbamoyl-phosphate synthase small chain (EC 6.3.5.5)): 11 of 11 genomes (ABC2334, OB1490, BSU15510, BC3887, GK1151, BH2537, BLi01771, BPUM_1450, Pjdr2_3862, RBAM_015340, Aflv_1804)
- carB (Carbamoyl-phosphate synthase large chain (EC 6.3.5.5)): 11 of 11 genomes (ABC2333, OB1491, BSU15520, BC3886, GK1152, BH2536, BLi01772, BPUM_1451, Pjdr2_3861, RBAM_015350, Aflv_1803)
- pyrF (Orotidine 5'-phosphate decarboxylase (EC 4.1.1.23)): 11 of 11 genomes (ABC2330, OB1494, BSU15550, BC3883, GK1155, BH2533, BLi01775, BPUM_1454, Pjdr2_3860, RBAM_015380, Aflv_1800)
- pyrE (Orotate phosphoribosyltransferase (EC 2.4.2.10)): 11 of 11 genomes (ABC2329, OB1495, BSU15560, BC3882, GK1157, BH2532, BLi01776, BPUM_1455, Pjdr2_3859, RBAM_015390, Aflv_1799)
- pyrR (Uracil phosphoribosyltransferase (EC 2.4.2.9) / Pyrimidine operon regulatory protein PyrR): 11 of 11 genomes (ABC2338, OB1487, BSU15470, BC3891, GK1147, BH2541, BLi01767, BPUM_1446, Pjdr2_3865, RBAM_015300, Aflv_1808)
- pyrP (Uracil permease): 10 of 11 genomes (ABC2337, OB2293, BSU15480, BC3890, GK1148, BH2540, BLi01768, BPUM_1447, RBAM_015310, Aflv_1807)
- pyrK (Dihydroorotate dehydrogenase electron transfer subunit (EC 1.3.3.1)): 10 of 11 genomes (ABC2332, OB1492, BSU15530, BC3885, GK1153, BH2535, BLi01773, BPUM_1452, RBAM_015360, Aflv_1802)
- pyrD (Dihydroorotate dehydrogenase, catalytic subunit (EC 1.3.3.1)): 10 of 11 genomes (ABC2331, OB1493, BSU15540, BC3884, GK1154, BH2534, BLi01774, BPUM_1453, RBAM_015370, Aflv_1801)
